KIAA1671 (Homo sapiens): relations recorded in Comparative Toxicogenomics Database
This database curates links between chemicals and genes. Its gene-to-gene pairs are inferred by rule, often only because both genes are linked to the same chemical, so the cited papers may not show a direct effect.

KIAA1671 has its expression controlled by NOG [PMID 27188386].
KIAA1671 has its state changed by AQP7 [PMID 11972053, 32406909]; AQP9 [PMID 11972053, 19341753, 32406909]; AS3MT [PMID 28537708, 32406909]; CTSL [PMID 23968587, 32406909]; GSTO1 [PMID 16930657, 32406909]; PNP [PMID 12928150, 19248796, 32406909]; SLCO1B1 [PMID 16479312, 32406909].
KIAA1671 is affected by Aflatoxin B2 alpha [PMID 30157460]; FR900359 [PMID 37730182]; S-(1,2-dichlorovinyl)-L-cysteine [PMID 35811015]; acrolein [PMID 32699268]; aflatoxin B1 [PMID 22100608, 30157460]; alpha-pinene [PMID 32699268]; aristolochic acid A [PMID 33212167]; arsenite(3-) [PMID 32406909]; benzo[a]pyrene [PMID 26238291, 27901495, 30157460]; benzo[a]pyrene diol epoxide I [PMID 26238291]; benzo[e]pyrene [PMID 30157460]; bisphenol A [PMID 27685785, 31601247]; butanal [PMID 26079696]; caffeine [PMID 35688186]; calcitriol [PMID 16002434, 26485663]; coumarin [PMID 35688186]; cytarabine [PMID 21198554]; dicrotophos [PMID 28302478]; dorsomorphin [PMID 27188386]; fulvestrant [PMID 31601247]; methapyrilene [PMID 30157460]; ozone [PMID 32699268]; paracetamol [PMID 22230336]; sodium arsenite [PMID 29301061, 32844245]; sunitinib [PMID 31533062].
KIAA1671 is affected by temozolomide [PMID 31758290]; trichostatin A [PMID 24935251, 26272509, 27188386]; urethane [PMID 28818685]; valproic acid [PMID 23179753]; volatile organic compound [PMID 32699268].
KIAA1671 is in a complex with G3BP1.